Pathway figure: JAK/STAT signaling pathway in response to MDV infection
Paper: Comparison and contrast of genes and biological pathways responding to Marek’s disease virus infection using allele-specific expression and differential expression in broiler and layer chickens. Sudeep Perumbakkam, et al. BMC Genomics. 2013;14:64-64. PMC3599046, F1
Possible Homo sapiens genes, matched automatically to the figure's text: EPO, STAM, PIN1

Caption: The JAK/STAT signaling pathway in response to MDV infection. The JAK/STAT signaling pathway is displayed and genes that exhibit either differential expression (DE) or allele-specific expression (ASE) following Marek’s disease virus (MDV) infection in both broilers and layers are shown.
